Rnf11 (MGI:MGI:1352759)
GO-CAM causal activity model. Organism: Mus musculus.

Annotated activities:
- Rnf11 acts causally upstream of or within ubiquitin-dependent protein catabolic process [physical interaction: PMID 11042109]
- Rnf11 has protein binding [physical interaction: PMID 11042109]
Other statements:
- Rnf11 (part of ubiquitin ligase complex) [physical interaction: PMID 11042109]